propylparaben
Caenorhabditis elegans, Comparative Toxicogenomics Database, MeSH C006068

Propylparaben results in increased expression of protein:
- cyp-34A9, hsp-16.2, hsp-4, skn-1, sod-1, sod-4 (PMID 29621162)

Effects on cell and tissue processes:
- propylparaben results in increased multicellular organism reproduction, in Genitalia (PMID 29621162)
- propylparaben results in increased positive regulation of lipid storage, in Body Regions (PMID 29621162)
- propylparaben results in increased positive regulation of multicellular organism growth, in Body Regions (PMID 29621162)
